Organism: Homo sapiens

Steps (the source gives no order):

Reaction 1: Recruitment of Plk1 to centrosomes
Equation: centrosome + PLK1 => Centrosome associated Plk1
Compartment: cytosol
Activators (+): CDK11p58
Plk1 is associated with the centrosomes early in mitosis (Golsteyn et al. 1995). Plk1 activity is necessary for the maturation of centrosomes at the G2/M transition and the establishment of a bipolar spindle (Lane and Nigg 1996). Specific inhibitors against Plk1 or silencing of Plk1 produce a monopolar mitotic apparatus (Sumara et al, 2004, van Vugt et al, 2004, McInnes et al, 2006, Peters et al, 2006, Lénárt et al, 2007).
Where:
  centrosome = complex of ALMS1, Cep290, Cep57, SSNA1, NINL, DYNLL1, PCM1, CEP250, NEK2, PRKACA, TUBA1A, TUBB4A, DCTN3, TUBA4A, TUBG1, Cep152, OFD1, TUBB4B, FOP (CEP43), YWHAG, Cep192, Cep78, CDK5RAP2, SFI1, AKAP9, Cep72, CSNK1E, NDE1, CCP110, Cep164, CPAP, Cep76, PCNT, Cep41, DYNC1I2, CSNK1D, SDCCAG8, Cep63, Cep131, NEDD1, Clasp1, CDK1, PLK4, PRKAR2B, ODF2, Cep135, DCTN1-2, CETN2, PLK1, MAPRE1, CKAP5, YWHAE, TUBB, DCTN2, HSP90AA1(2-732), HAUS complex, ACTR1A, DYNC1H1, CNTRL, PPP2R1A, PAFAH1B1, Cep70
  HAUS complex = complex of HAUS5, HAUS6, HAUS1, HAUS3, HAUS8, HAUS2, HAUS4, HAUS7
  Centrosome associated Plk1 = complex of centrosome, PLK1
  CDK11p58 = any of CDK11B, CDK11A
Evidence (PubMed): 7790358, 15210710, 15458642, 17028581, 8991084, 17028580, 17291761
Follows, from another pathway: FOXM1 stimulates PLK1 transcription

Reaction 2: Recruitment of CDK11p58 to the centrosomes
Equation: centrosome + CDK11p58 => Centrosomes containing recruited CDK11p58
Compartment: cytosol
CDK11p58 is a kinase that is active during mitosis when it associates with centrosomes, and has a crucial role in centrosome maturation and bipolar spindle formation (Petretti et al., 2006). CDK11p58 facilitates microtubule nucleation and is required for the recruitment of Aurora and Plk1 to the centrosome (Petretti et al., 2006).
Where:
  Centrosomes containing recruited CDK11p58 = complex of centrosome, CDK11p58
Evidence (PubMed): 16462731

Reaction 3: Recruitment of additional gamma tubulin/ gamma TuRC to the centrosome
Equation: centrosome + gamma-TuRC => Mature centrosomes enriched in gamma-TURC complexes
Compartment: cytosol
Microtubule nucleation at the centrosome is mediated by the gamma tubulin ring complex (gamma TuRC) (reviewed in Raynaud-Messina and Merdes, 2006; Wiese and Zheng, 2006). In humans, this large complex contains the tubulin superfamily member gamma-tubulin, five gamma complex proteins (GCP2-GPC6) and NEDD1/GCP-WD. A current model of the arrangement of subunits within the gamma-TuRC proposes that 6-7 TuSC subcomplexes are held together by the other Grip proteins (at an unknown stoichiometry), which together form the cap subunits.
In many animal cells, the recruitment of gamma-tubulin complexes to the centrosome rapidly increases (3–5 fold ) before mitosis to support the formation of new spindle microtubules (Khodjakov and Rieder 1999). NEDD1/GCP-WD plays an essential role in recruitment of these complexes to the centrosomes (Haren et al., 2006; Luders et al., 2006) and to the mitotic spindle (Luders et al., 2006). GCP-WD/NEDD1 associates directly with the gamma-TuRC. The carboxy-terminal half binds to the gamma-TuRC whereas the amino-terminal half, corresponding to the WD-repeat domain, is responsible for its attachment to the centrosome (Haren et al., 2006). Additional centrosomal proteins have also been implicated in the docking of gamma-TuRC to the centrosomes. CG-NAP/AKAP450 and kendrin are necessary for the initiation of microtubule nucleation and interact with GCP2/GCP3 and GCP2, respectively (Takahashi et al., 2002). Pericentrin plays an important role in microtubule organization in mitotic cells and anchors gamma- TuRC through domains that bind GCP2 and GCP3 (Zimmerman et al. 2004). Ninein localizes to the centriole via its C-terminus and interacts with gamma-tubulin-containing complexes via its N-terminus.
Nucleoside diphosphate kinase (NME7) is a poorly characterised member of the NME family and has been observed to exhibit no NADPK activity (Yoon et al. 2005, Liu et al. 2014). NME7 has recently been found to be a component of the γ-tubulin ring complex (γTuRC) where it regulates the microtubule-nucleating activity (the event that initiates de novo formation of microtubules) of the γTuRC. NME7 contains two putative kinase domains, A and B; domain A is involved in autophosphorylation whereas domain B is inactive. NME7 interacts with the γTuRC through both domains, with Arg-322 in domain B being critical for binding. In association with the γTuRC, NME7 localizes to centrosomes throughout the cell cycle and to mitotic spindles during mitosis (Liu et al. 2014).
Where:
  gamma-TuRC = complex of TUBGCP5, MZT1, TUBGCP4, MZT2B, NME7, 6 gamma-TuSC, TUBGCP6, NEDD1, MZT2A
  gamma-TuSC = complex of TUBG1, TUBG2, TUBGCP3, TUBGCP2
  Mature centrosomes enriched in gamma-TURC complexes = complex of centrosome, gamma-TuRC
Evidence (PubMed): 12221128, 16378099, 10444067, 15146056, 16313181, 17038541, 24807905, 17178454, 16461362

Genes (81): ACTR1A, AKAP9, ALMS1, CCP110, CDK1, CDK11A, CDK11B, CDK5RAP2, CEP131, CEP135, CEP152, CEP164, CEP192, CEP250, CEP290, CEP41, CEP43, CEP57, CEP63, CEP70, CEP72, CEP76, CEP78, CETN2, CKAP5, CLASP1, CNTRL, CPAP, CSNK1D, CSNK1E, DCTN1, DCTN2, DCTN3, DYNC1H1, DYNC1I2, DYNLL1, HAUS1, HAUS2, HAUS3, HAUS4, HAUS5, HAUS6, HAUS7, HAUS8, HSP90AA1, MAPRE1, MZT1, MZT2A, MZT2B, NDE1, NEDD1, NEK2, NINL, NME7, ODF2, OFD1, PAFAH1B1, PCM1, PCNT, PLK1, PLK4, PPP2R1A, PRKACA, PRKAR2B, SDCCAG8, SFI1, SSNA1, TUBA1A, TUBA4A, TUBB, TUBB4A, TUBB4B, TUBG1, TUBG2, TUBGCP2, TUBGCP3, TUBGCP4, TUBGCP5, TUBGCP6, YWHAE, YWHAG

These steps make up the pathway: Recruitment of mitotic centrosome proteins and complexes
Reactome R-HSA-380270

Parent pathway: Centrosome maturation

The mitotic spindle becomes established once centrosomes have migrated to opposite poles and the nuclear envelope has broken down. During this stage, interphase centrosomes mature into mitotic centrosomes recruiting additional gamma TuRC complexes and acquiring mitosis-associated centrosomal proteins including NuMA, Plk1 and CDK11p58 (reviewed in Schatten 2008; Raynaud-Messina and Merdes 2007).
Evidence (PubMed): 18437411, 17178454